MNXR204778: reaction in the MetaNetX namespace

Reaction: 2,6,9,12-octadecatetraenoylcoa = 3,6,9,12-octadecatetraenoylcoa
Mass and charge balanced.
Compounds:
- 2,6,9,12-octadecatetraenoylcoa (MNXM1560262; vmhM:2octdectecoa), C39H58N7O17P3S, charge -4, SMILES CCCCC/C=C/C/C=C/C/C=C/CC/C=C/C(=O)SCCN=C([O-])CCN=C([O-])[C@@H](O)C(C)(C)COP(=O)(O)OP(=O)(O)OC[C@@H]1O[C@H](N2C=NC3=C(N)N=CN=C32)[C@@H](O)[C@H]1OP(=O)([O-])[O-]
- 3,6,9,12-octadecatetraenoylcoa (MNXM1560273; vmhM:3octdectecoa), C39H58N7O17P3S, charge -4, SMILES CCCCC/C=C/C/C=C/C/C=C/C/C=C/CC(=O)SCCN=C([O-])CCN=C([O-])[C@@H](O)C(C)(C)COP(=O)(O)OP(=O)(O)OC[C@@H]1O[C@H](N2C=NC3=C(N)N=CN=C32)[C@@H](O)[C@H]1OP(=O)([O-])[O-]

The same reaction in each source database:
- VMH FAOXC184m: 3,6,9,12-octadecatetraenoylcoa => 2,6,9,12-octadecatetraenoylcoa
- VMH FAOXC184x: 3,6,9,12-octadecatetraenoylcoa => 2,6,9,12-octadecatetraenoylcoa
